SUCLG1: pathway-derived functional interactions
Reactome functional interaction network. Organism: Homo sapiens.

- SUCLG1 is functionally linked, without direction, to [same complex] SUCLA2, SUCLG2.